Inclusion Complexes of Gold(I)‐Dithiocarbamates with B‐Cyclodextrin: A Journey from Drug Repurposing towards Drug Discovery
PMC8456977
